Arginine and proline metabolism in Plasmodium knowlesi strain H
Subsystem of iAM_Pk459, a genome-scale metabolic model of Plasmodium knowlesi strain H. It holds 15 reactions and 7 genes.
The model file names no subsystems; reactions are grouped by the subsystem or pathway that their identifiers have in BiGG, VMH, KEGG or MetaCyc, so a group may be only a fragment of its pathway.

reaction | equation | compartment | EC | gene rule | PMID
CBPS: Carbamoyl-phosphate synthase (glutamine-hydrolysing) | 2 ATP + L-Glutamine + H2O + Bicarbonate => 2 ADP + Carbamoyl phosphate + L-Glutamate + 2 H+ + Phosphate | cytosol | 6.3.5.5 | PKNH_1408600 | -
ORNTA: Ornithine transaminase | 2-Oxoglutarate + Ornithine <=> L-Glutamate 5-semialdehyde + L-Glutamate | cytosol | 2.6.1.13 | PKNH_1141400 | -
G5SADs: L-glutamate 5-semialdehyde dehydratase (spontaneous) | L-Glutamate 5-semialdehyde <=> 1-Pyrroline-5-carboxylate + H2O + H+ | cytosol | - | - | -
P5CRx: Pyrroline-5-carboxylate reductase(nadh) | 1-Pyrroline-5-carboxylate + 2 H+ + NADH <=> NAD+ + L-Proline | cytosol | 1.5.1.2, 1.5.99.8 | PKNH_1113600 | -
P5CR: Pyrroline-5-carboxylate reductase | 1-Pyrroline-5-carboxylate + 2 H+ + NADPH <=> NADP+ + L-Proline | cytosol | 1.5.1.2 | PKNH_1113600 | -
UNK3: 2-keto-4-methylthiobutyrate transamination | 2-keto-4-methylthiobutyrate + L-Glutamate => 2-Oxoglutarate + L-Methionine | cytosol | 2.6.1.57, 2.6.1.5 | PKNH_0416400 | -
EHGLAT: L erythro 4 Hydroxyglutamate2 oxoglutarate aminotransferase | 2-Oxoglutarate + L erythro 4 Hydroxyglutamate => 4 Hydroxy 2 oxoglutarate + L-Glutamate | cytosol | 2.6.1.23 | PKNH_0416400 | -
ACGS: N-acetylglutamate synthase | Acetyl-CoA + L-Glutamate => N-Acetyl-L-glutamate + CoA + H+ | cytosol | 2.3.1.1 | PKNH_0204300 | -
ORNDC: Ornithine Decarboxylase | H+ + Ornithine => CO2 + Putrescine | cytosol | 4.1.1.17 | PKNH_0617900 | -
SPMS: Spermidine synthase | S-Adenosylmethioninamine + Putrescine => 5-Methylthioadenosine + H+ + Spermidine | cytosol | 2.5.1.16 | PKNH_0927000 | -
UNK4: 2-keto-4-methylthiobutyrate transamination | 2-keto-4-methylthiobutyrate + L-Tyrosine => 3-(4-Hydroxyphenyl)pyruvate + L-Methionine | cytosol | - | PKNH_0416400 | -
NOS: Nitric-oxide synthase | L-Arginine + NADPH + O2 => L-Citrulline + 2 H+ + NADP+ + Nitric oxide | cytosol | 1.14.13.39 | - | -
ADMDC: Adenosylmethionine decarboxylase | S-Adenosyl-L-methionine + H+ => S-Adenosylmethioninamine + CO2 | cytosol | 4.1.1.50 | PKNH_0617900 | -
HPROx: Trans-4-Hydroxy-L-proline:NAD+ 5-oxidoreductase Arginine and proline metabolism EC:1.5.1.2 | Trans 4 Hydroxy L proline + NAD+ <=> L 1 Pyrroline 3 hydroxy 5 carboxylate + 2 H+ + NADH | cytosol | 1.5.1.2, 1.5.1.12 | PKNH_1113600 | -
HPROb: L hydroxyproline reductase  NADP | L 1 Pyrroline 3 hydroxy 5 carboxylate + 2 H+ + NADPH <=> Trans 4 Hydroxy L proline + NADP+ | cytosol | 1.5.1.2, 1.5.1.12 | PKNH_1113600 | -